Drug group: Duvoglustat
KEGG drug group DG01280

## Class
Antidiabetic agent
DG02044  Hypoglycemic agent
DG01663  alpha-Glucosidase inhibitor

## Members
D09605  Duvoglustat (USAN/INN)
D09606  Duvoglustat hydrochloride (USAN)
